# CX3 complex
Organism: Homo sapiens
Complex Portal accession: CPX-2182
Also called: Rad51C-XRCC3 complex

Required for the efficient restart of stalled replication forks. The complex prevents degradation of stalled forks to avoid replication fork collapse and maintain genomic integrity.

Gene Ontology: replication fork processing (GO:0031297); single-stranded DNA binding (GO:0003697); Rad51C-XRCC3 complex (GO:0033065); nuclear replication fork (GO:0043596); double-strand break repair via homologous recombination (GO:0000724)

Components:
- RAD51C (DNA repair protein RAD51 homolog 3, UniProt O43502)
- XRCC3 (DNA repair protein XRCC3, UniProt O43542)

Reactome: R-HSA-5685311
Evidence: physical interaction evidence used in manual assertion (ECO:0000353); intact:EBI-9248486
References: PMID 34311385, PMID 23149936, PMID 11751635